BTG2-DT (Homo sapiens): relations recorded in Comparative Toxicogenomics Database

BTG2-DT is affected by butanal [PMID 26079696]; cisplatin [PMID 27392435]; propanal [PMID 26079696].